Automatic matches of the figure's words to Homo sapiens gene names (unchecked): APC, SFRP4, CTNNB1, CCND1
Automatic matches of the figure's words to Mus musculus gene names (unchecked): Apc, Sfrp4, Ctnnb1, Myc, Ccnd1

Caption: lncRNAS56464.1 as a ceRNA promotes the proliferation of fibroblast-like synoviocytes in experimental arthritis via the Wnt signaling pathway by sponging miR-152-3p. When the body is stimulated by external damage factors, the expression of lncRNAS56464.1 increases, and it competitively binds to miRNA and decreases the expression of miR-152-3p. Therefore, it increases the expression of Wnt1, β-catenin, c-Myc, and cyclin D1 in the Wnt signaling pathway, further promoting the phosphorylation of GSK-3β, reducing the expression of SFRP4, and activating the Wnt signaling pathway and thus promoting the proliferation of FLS and affecting the occurrence and development of RA. FLS, fibroblast-like synoviocytes; RA, rheumatoid arthritis.
Paper: lncRNAS56464.1 as a ceRNA promotes the proliferation of fibroblast-like synoviocytes in experimental arthritis via the Wnt signaling pathway and sponges miR-152-3p. Hui Jiang, et al. Int J Mol Med. 2021 Mar;47(3):17. PMC7834957, F11
Pathway figure: lncRNAS56464.1 as a ceRNA promotes the proliferation of fibroblast-like synoviocytes in experimental arthritis via the Wnt signaling pathway and sponges miR-152-3p
